Glycosphingolipid biosynthesis - ganglio series in Geobacillus icigianus
Subsystem of Kulyashov2020 - Genome-Scale Metabolic Model for Geobacillus icigianus (BioModels BIOMD0000001091), a genome-scale metabolic model of Geobacillus icigianus. It holds 1 reaction and 1 gene.
The model assigns no subsystems; reactions are grouped by the KEGG pathway of their KEGG reaction, so a group may be only a fragment of its pathway.

reaction | equation | compartment | EC | gene rule | PMID
R05940: CMP-N-acetylneuraminate:alpha-N-acetylneuraminyl-2,3-beta-D-galactoside alpha-2,8-N-acetylneuraminyltransferase | CMP-N-acetylneuraminate + GM3 <-> CMP + GD3 + H+ | cytosol | 2.4.99.8 | EP10_06930 | -